TAP2 (Homo sapiens): relations recorded in Comparative Toxicogenomics Database
Gene-to-gene relations here were derived automatically, often by joining two papers through a shared chemical. They need not mean that one gene acts on the other.

TAP2 has its state changed by CXCL8 [PMID 25435355, 28238931]; HSPA1A [PMID 25435355, 31730894].
TAP2 is affected by 17beta-estradiol [PMID 20660070, 21185374]; 2-palmitoylglycerol [PMID 37199045]; 5-fluorouracil [PMID 20737486]; Arsenic [PMID 25304211]; CGP 52608 [PMID 28238834]; Copper [PMID 24690739]; Delta(9)-tetrahydrocannabinol [PMID 15454482]; N(alpha)-methyl-L-tryptophan [PMID 31054353]; Vanadium [PMID 19000753]; all-trans-retinoic acid [PMID 15498508, 33167477]; aristolochic acid A [PMID 33212167]; benzo[a]pyrene [PMID 25435355, 27901495, 32234424]; bisphenol A [PMID 20678512, 29161229, 33296240]; cadmium atom [PMID 24376830, 35301059]; diethylstilbestrol [PMID 36621641]; dioxygen [PMID 26516004]; disulfiram [PMID 24690739]; doxorubicin [PMID 29803840]; entinostat [PMID 27188386]; ivermectin [PMID 32959892]; lead(0) [PMID 28903495]; lipopolysaccharide [PMID 30501627]; methyl methanesulfonate [PMID 23649840]; methylarsonous acid [PMID 24625837]; nickel atom [PMID 23195993, 25583101].
TAP2 is affected by paracetamol [PMID 29067470]; progesterone [PMID 20660070]; propanal [PMID 26079696]; sodium arsenite [PMID 34032870]; tamibarotene [PMID 15498508]; temozolomide [PMID 31758290]; thimerosal [PMID 27188386]; trichostatin A [PMID 24935251]; valproic acid [PMID 21318169, 23179753, 24935251, 25979313].
TAP2 is in a complex with RORA.